Reaction: Methyl (5S,7S,8S,9S,10S,13R,14R,16S)-7,16-dihydroxy-4,4,8,10,12,13,16-heptamethyl-3,6,15,17-tetraoxo-1,2,3,4,5,6,7,8,9,10,13,15,16,17-tetradecahydro-14H-cyclopenta[a]phenanthrene-14-carboxylate <-> Methyl (2S,4aR,4bS,5S,6aS,10aS,10bS,12aS)-5-hydroxy-2,4b,7,7,10a,12,12a-heptamethyl-1,4,6,8-tetraoxo-1,4,4a,4b,5,6,6a,7,8,9,10,10a,10b,12a-tetradecahydro-2H-naphtho[1,2-h]isochromene-2-carboxylate (SABIO-RK)

Aspergillus terreus: Isomerases (EC 5), trt14 (Q0C8A2). Source: Molecular basis for the unusual ring reconstruction in fungal meroterpenoid biogenesis (PMID 28759016).
  - Methyl (5S,7S,8S,9S,10S,13R,14R,16S)-7,16-dihydroxy-4,4,8,10,12,13,16-heptamethyl-3,6,15,17-tetraoxo-1,2,3,4,5,6,7,8,9,10,13,15,16,17-tetradecahydro-14H-cyclopenta[a]phenanthrene-14-carboxylate => Methyl (2S,4aR,4bS,5S,6aS,10aS,10bS,12aS)-5-hydroxy-2,4b,7,7,10a,12,12a-heptamethyl-1,4,6,8-tetraoxo-1,4,4a,4b,5,6,6a,7,8,9,10,10a,10b,12a-tetradecahydro-2H-naphtho[1,2-h]isochromene-2-carboxylate; recombinant; 42 °C; kcat 22.6 ± 2.7 s^-1, concentration(Methyl (5S,7S,8S,9S,10S,13R,14R,16S)-7,16-dihydroxy-4,4,8,10,12,13,16-heptamethyl-3,6,15,17-tetraoxo-1,2,3,4,5,6,7,8,9,10,13,15,16,17-tetradecahydro-14H-cyclopenta[a]phenanthrene-14-carboxylate) 2.5e-05 to 0.0005 M, Km(Methyl (5S,7S,8S,9S,10S,13R,14R,16S)-7,16-dihydroxy-4,4,8,10,12,13,16-heptamethyl-3,6,15,17-tetraoxo-1,2,3,4,5,6,7,8,9,10,13,15,16,17-tetradecahydro-14H-cyclopenta[a]phenanthrene-14-carboxylate) 0.0001692 ± 5.12e-05 M, concentration(unknown compound) 1e-06 M